Organism: Nitratidesulfovibrio vulgaris (strain ATCC 29579 / DSM 644 / CCUG 34227 / NCIMB 8303 / VKM B-1760 / Hildenborough) (Desulfovibrio vulgaris)

Sub-pathway: 5-aminolevulinate from L-glutamyl-tRNA(Glu)
Step 1 of 2: Glutamyl-tRNA reductase, gene hemA (DVU_1461), UniProt Q72C23, EC 1.2.1.70
  (S)-4-amino-5-oxopentanoate + tRNA(Glu) + NADP(+) = L-glutamyl-tRNA(Glu) + NADPH + H(+) [RHEA:12344]
  Evidence for the pathway: by sequence model
Step 2 of 2: Glutamate-1-semialdehyde 2,1-aminomutase, gene hemL (DVU_3168), UniProt Q725I1, EC 5.4.3.8
  (S)-4-amino-5-oxopentanoate = 5-aminolevulinate [RHEA:14265]
  Cofactors: pyridoxal 5'-phosphate
  Location: Cytoplasm
  Evidence for the pathway: by sequence model

Sub-pathway: coproporphyrinogen-III from 5-aminolevulinate
Step 2 of 4: Porphobilinogen deaminase, gene hemC (DVU_1890), UniProt Q72AV0, EC 2.5.1.61
  4 porphobilinogen + H2O = hydroxymethylbilane + 4 NH4(+) [RHEA:13185]
  Cofactors: dipyrromethane
  Evidence for the pathway: by sequence model

Pathway: protoporphyrin-IX biosynthesis (porphyrin-containing compound metabolism) in Nitratidesulfovibrio vulgaris (strain ATCC 29579 / DSM 644 / CCUG 34227 / NCIMB 8303 / VKM B-1760 / Hildenborough) (Desulfovibrio vulgaris).
